Reaction: 2 H2O + 6-Ketoxycyclohex-1-ene-1-carboxyl-CoA <-> 3-Hydroxypimeloyl-CoA (SABIO-RK)